Text mining of the figure suggests these Homo sapiens genes: ITGA5, FN1, SRC, ITGB1, ILK, DKK1, PTEN, GSK3B, APC, GAB2, PDK1, MTOR, GAB1, RICTOR, GRB2, AREG, EGFR, TSC1, RHEB, STAT3, TSC2, RASGRP1, HRAS, NRAS, MOS, FASN

Caption: Summary of results of RPPA analysis of EGFR signaling in MCF‐10A + EGF, MCF‐10A + AREG and SUM‐149 cells. AREG‐mediated activation of EGFR induces a dramatic up‐regulation of FN1 expression and reduced expression and activation of proteins in the mTORC1 pathway. In addition, AREG‐mediated EGFR activity in the context of PTEN loss results in higher levels of AKT phosphorylation, as well as changes in components of the Wnt/beta‐catenin signaling pathway and NF‐κB phosphorylation.
Paper: Oncogenic signaling in amphiregulin and EGFR‐expressing PTEN‐null human breast cancer. Christiana S. Kappler, et al. Mol Oncol. 2015 Feb;9(2):527-543. PMC4304881, F5
Pathway figure: Summary of results of RPPA analysis of EGFR signaling in MCF‐10A + EGF, MCF‐10A + AREG and SUM‐149 cells
